Possible Homo sapiens genes, matched automatically to the figure's text: TNF, ME1, TRAF2, MYL1, MAFK, KY, NEB, MAK, TH, BID, SON, CS, FRY

Caption: Critical KEGG pathways identified for baicalin action on CS. (A) Map04668: TNF signaling pathway. (B) Map04657: IL-17 signaling pathway. Arrows indicate upstream and downstream relationships between genes. Red represents the up-regulated common target gene in the network.
Paper: Inspiration for COVID-19 Treatment: Network Analysis and Experimental Validation of Baicalin for Cytokine Storm. Jia You, et al. Front Pharmacol. 2022;13:853496. PMC8957998, F8
Pathway figure: Inspiration for COVID-19 Treatment: Network Analysis and Experimental Validation of Baicalin for Cytokine Storm
